# UBQLN2 mutation
KEGG variant 29978v1, Homo sapiens
Type: 
Gene: UBQLN2  ubiquilin-2

Variations
  mutations; OmimVar: 300264

Networks
  Amyotrophic lateral sclerosis (nt06464)
  Pathways of neurodegeneration (nt06466)

Diseases
  Amyotrophic lateral sclerosis (ALS) (H00058)

References
  Deng HX et al. Mutations in UBQLN2 cause dominant X-linked juvenile and adult-onset ALS and ALS/dementia. Nature 477:211-5 (2011) doi:10.1038/nature10353
